Enzyme: beta-glucogallin O-galloyltransferase
EC 2.3.1.90
Class: Transferases > Acyltransferases > Transferring groups other than aminoacyl groups
Systematic name: 1-O-galloyl-beta-D-glucose:1-O-galloyl-beta-D-glucose O-galloyltransferase

[Reaction]
  2 1-O-galloyl-beta-D-glucose = D-glucose + 1-O,6-O-digalloyl-beta-D-glucose

[Reactions in KEGG]
  2 1-O-Galloyl-beta-D-glucose <=> D-Glucose + 1-O,6-O-Digalloyl-beta-D-glucose (R00049)

[Substrates]
  1-O-galloyl-beta-D-glucose

[Products]
  D-glucose; 1-O,6-O-digalloyl-beta-D-glucose

[Comment]
  beta-Glucogallin can act as donor and as acceptor. Digalloylglucose can also act as acceptor, with the formation of 1-O,2-O,6-O-trigalloylglucose

[History]
  EC 2.3.1.90 created 1986

[References]
  Denzel K et al. Biosynthesis of gallotannins. Enzymatic conversion of 1,6-digalloylglucose to 1,2,6-trigalloylglucose. Planta 176:135-7 (1988) PMID:24220744
  Gross GG. Synthesis of mono-galloyl-beta-D-glucose di-galloyl-beta-D-glucose and trigalloyl-beta-D-glucose by beta-glucogallin-dependent galloyltransferases from oak leaves. Z Natursforsch C: Biosci 38:519-523 (1983)
